Organism: Escherichia coli (strain SE11)

Member: N-acetylmuramic acid 6-phosphate etherase, gene murQ (ECSE_2718), UniProt B6I504, EC 4.2.1.126
  N-acetyl-D-muramate 6-phosphate + H2O = N-acetyl-D-glucosamine 6-phosphate + (R)-lactate [RHEA:26410]
  Function: Specifically catalyzes the cleavage of the D-lactyl ether substituent of MurNAc 6-phosphate, producing GlcNAc 6-phosphate and D-lactate. Together with AnmK, is also required for the utilization of anhydro-N-acetylmuramic acid (anhMurNAc) either imported from the medium or derived from its own cell wall murein, and thus plays a role in cell wall recycling.
  Evidence for the pathway: by sequence model
Regulator: HTH-type transcriptional regulator MurR, gene murR (ECSE_2717), UniProt B6I503
  Function: Represses the expression of the murPQ operon involved in the uptake and degradation of N-acetylmuramic acid (MurNAc). Binds to two adjacent inverted repeats within the operator region. MurNAc 6-phosphate, the substrate of MurQ, is the specific inducer that weakens binding of MurR to the operator.

Pathway: N-acetylmuramate degradation (amino-sugar metabolism) in Escherichia coli (strain SE11).
